Reaction: NAD+ + (S)-3-Hydroxyhexanoyl-CoA <-> NADH + H+ + 3-Oxohexanoyl-CoA (SABIO-RK)
Pathways: Fatty acid elongation; Fatty acid metabolism; Metabolic pathways
KEGG Reaction: R04748
MetaNetX Reaction: MNXR100543
Rhea Reaction: 31146
MetaCyc Reaction: RXN-12570

Rattus norvegicus: 3-hydroxyacyl-CoA dehydrogenase (EC 1.1.1.35).
  (S)-3-Hydroxyhexanoyl-CoA + NAD+ => NADH + H+ + 3-Oxohexanoyl-CoA; rate law Michaelis-Menten; pH 10.2, 30 °C; Vmax 0.005133 katal g^-1, Km((S)-3-Hydroxyhexanoyl-CoA) 2.86e-05 M, concentration(NAD+) 0.001 M
  (S)-3-Hydroxyhexanoyl-CoA + NAD+ => NADH + H+ + 3-Oxohexanoyl-CoA; rate law Michaelis-Menten; pH 10.2, 30 °C; Vmax 0.0002683 katal g^-1, Km((S)-3-Hydroxyhexanoyl-CoA) 1.06e-05 M, concentration(NAD+) 0.001 M